SETD1A-induced miRNAs suppress gene expression modules
SETD1A induced miRNA network suppresses the p53 gene expression module. Toshifumi Yae, et al. Cell Cycle. 2016;15(4):487-488. PMC5056611, F1

SETD1A-induced miRNAs suppress gene expression modules. The model shows that SETD1A-induced miRNAs suppress p53 downstream target genes, thus counteracting the p53 pathway. A subset of SETD1A-induced miRNAs cumulatively repress EZH2-targets that are also modulated through EZH2-mediated transcriptional gene silencing (TGS). Tajima et al. demonstrate that SETD1A, linked to transcriptional activation (TA), through miRNA-mediated post-transcriptional gene silencing (PTGS), can cause an imbalance in signaling nodes implicated in tumorigenesis.

Candidate Homo sapiens genes, from OCR of the figure and alias matching: SETD1A, EZH2, BTG2
